3-oxochol-4-en-24-oyl-CoA (cpd24002) in ModelSEED biochemistry

formula C45H66N7O18P3S, charge -4, mass 1121.0; SMILES C[C@H](CCC(=O)SCCNC(=O)CCNC(=O)[C@H](O)C(C)(C)COP(=O)([O-])OP(=O)([O-])OC[C@H]1O[C@@H](n2cnc3c(N)ncnc32)[C@H](O)[C@@H]1OP(=O)([O-])[O-])[C@H]1CC[C@H]2[C@@H]3CCC4=CC(=O)CC[C@]4(C)[C@H]3CC[C@]12C; InChIKey VVQGMUPGBRZRFY-ABDXREKHSA-J

MetaCyc CPD-13696

Formed in:
- CoA + 3,24-dioxocholest-4-en-26-oyl-CoA <=> Propionyl-CoA + 3-oxochol-4-en-24-oyl-CoA (rxn23122, EC 2.3.1.176)
- NAD + 3-oxocholan-24-oyl-CoA <=> NADH + H+ + 3-oxochol-4-en-24-oyl-CoA (rxn46575)
- ATP + CoA + 3-oxochol-4-en-24-oate <=> PPi + AMP + 3-oxochol-4-en-24-oyl-CoA (rxn58078)
Consumed in:
- Acceptor + 3-oxochol-4-en-24-oyl-CoA <=> 3-oxochol-4,22-dien-24-oyl-CoA + Donor-H2 (rxn23123, EC 1.3.99.-)
- NAD + 3-oxochol-4-en-24-oyl-CoA <=> NADH + H+ + 3-oxo-delta4,6-7-deoxy-chenodeoxycholoyl-CoA (rxn40619, EC 1.3.1.114)